Reaction: hydrogencarbonate [side 1] + 2,4-dinitrophenyl-S-glutathione [side 1] + prostaglandin B2 [side 2] = hydrogencarbonate [side 2] + 2,4-dinitrophenyl-S-glutathione [side 2] + prostaglandin B2 [side 1]
Mass and charge balanced. Transport between compartments.
Compounds:
- hydrogencarbonate (MNXM1094693; chebi:17544), CHO3, charge -1, SMILES [H]OC(=O)[O-]
- 2,4-dinitrophenyl-S-glutathione (MNXM1101886; chebi:133977), C16H18N5O10S, charge -1, SMILES [NH3+][C@@H](CCC(=O)N[C@@H](CSC1=C([N+](=O)[O-])C=C([N+](=O)[O-])C=C1)C(=O)NCC(=O)[O-])C(=O)[O-]
- prostaglandin B2 (MNXM727777; chebi:133391), C20H29O4, charge -1, SMILES CCCCC[C@H](O)/C=C/C1=C(C/C=C\CCCC(=O)[O-])C(=O)CC1

The same reaction in each source database:
- BiGG: Bicarbonate [extracellular] + S-glutathionyl-2-4-dinitrobenzene [extracellular] + Prostaglandin-b2 [cytosol] = Bicarbonate [cytosol] + S-glutathionyl-2-4-dinitrobenzene [cytosol] + Prostaglandin-b2 [extracellular]
- VMH: Bicarbonate [cytosol] + 1-(S-Glutathionyl)-2,4-Dinitrobenzene [cytosol] + prostaglandin-b2 [extracellular] => Bicarbonate [extracellular] + 1-(S-Glutathionyl)-2,4-Dinitrobenzene [extracellular] + prostaglandin-b2 [cytosol]

Names: Resistance-Nodulation-Cell Division (RND)
EC numbers: 2.A.60.1.5
Source identifiers: BiGG r2267, VMH r2267
MetaNetX MNXR106164
